Lipids
Drosophila melanogaster, Comparative Toxicogenomics Database, MeSH D008055

Interactions in context:
- APP protein modified form results in increased oxidation of Lipids (PMID 35247505)
- [APP protein modified form results in increased oxidation of Lipids] which results in increased abundance of Malondialdehyde (PMID 35247505)
- lomatin inhibits the reaction [APP protein modified form results in increased oxidation of Lipids] (PMID 35247505)
- lomatin inhibits the reaction [[APP protein modified form results in increased oxidation of Lipids] which results in increased abundance of Malondialdehyde] (PMID 35247505)
